Organism: Bacillus subtilis 168
Source: SubtiWiki

Genes in order:
1. frlB (BSU_32610): fructoselysine-6-P-glycosidase
2. frlO (BSU_32600): fructosevaline ABC transporter (binding protein)
3. frlN (BSU_32590): fructosevaline ABC transporter (permease)
4. frlM (BSU_32580): fructosevaline ABC transporter (permease)
5. frlD (BSU_32570): fructosamine kinase
6. yurJ

Repressed by: codY, frlR
Unknown: rnpM
Sigma factor: sigA

Operon: frlB to yurJ operon
